# Mianserin
KEGG drug group DG00951

[Class]
  Cardiovascular agent
  DG01466  Adrenergic receptor antagonist
  DG01465  alpha-Adrenergic receptor antagonist
  DG01457  alpha1-Adrenergic receptor antagonist
  DG01460  alpha2-Adrenergic receptor antagonist
  Neuropsychiatric agent
  DG01729  Tetracyclic antidepressant
  Metabolizing enzyme substrate
  DG01892  CYP1A2 substrate
  DG01644  CYP2D6 substrate
  DG02913  CYP3A4 substrate

[Members]
  D08216  Mianserin (INN)
  D01358  Mianserin hydrochloride (JAN/USAN)  <JP>

[Comment]
  ATC code: N06AX03
